Type: peptide

Targets:
- fms related receptor tyrosine kinase 4 [FLT4] (non-selective; human)
- kinase insert domain receptor [KDR] (non-selective; human)

Ligand: VEGFC